MNXR119220: reaction in the MetaNetX namespace

Reaction: 2-GDP-(2S,3S,6R)-3-hydroxy-5-imino-6-methyloxane (MNXM1100787) = 2-GDP-(2S,3S,6R)-3-hydroxy-5-amino-6-methyl-3,6-dihydro-2H-pyran (MNXM1100810) + H(+) (MNXM1)
Mass and charge balanced.

The same reaction in each source database:
- MetaCyc RXN-15217: H+ + 2-GDP-[(2S,3S,6R)-5-amino-6-methyl-3,6-dihydro-2H-pyran-3-ol] => 2-GDP-[(2S,3S,6R)-5-imino-6-methyloxan-3-ol]
- Rhea 49496: 2-GDP-(2S,3S,6R)-3-hydroxy-5-amino-6-methyl-3,6-dihydro-2H-pyran + H(+) = 2-GDP-(2S,3S,6R)-3-hydroxy-5-imino-6-methyloxane
- ModelSEED rxn46571: H+ + 2-GDP-[(2S,3S,6R)-5-amino-6-methyl-3,6-dihydro-2H-pyran-3-ol] = 2-GDP-[(2S,3S,6R)-5-imino-6-methyloxan-3-ol]
